Type: complex
Organism: Homo sapiens

Targets:
[this complex] up-regulates DNA_repair (phenotype) (indirect). PMID 21969602
[this complex] represses the expression of CDKN1A (indirect). PMID 25566957
[this complex] up-regulates the activity of DNA-PK (complex) by binding. PMID 9442054

Regulator: NF90-NF45
Identifier: SIGNOR-C443
Members: ILF2, ILF3